# glutamyl-tRNA synthetase (Glutamyl-tRNA synthetase, gltX, UniProt P04805)

Organism: Escherichia coli K-12
EC: 6.1.1.17

## Reactions catalysed
8 L-Glutamic acid + 8 Hydrogen Ion + 8 Adenosine triphosphate + 8 tRNA(Glu) => 8 Adenosine monophosphate + 8 Pyrophosphate + 8 L-Glutamyl-tRNA(Glu)

## Function
Involved in nucleotide binding. Catalyzes the attachment of glutamate to tRNA(Glu) in a two-step reaction:glutamate is first activated by ATP to form Glu-AMP and then transferred to the acceptor end of tRNA(Glu).